Lpcat2 (Lysophosphatidylcholine acyltransferase 2, Q8BYI6), Mus musculus

Lipid metabolism enzyme curated in SwissLipids (SLP:000000293). Curated reactions: 6.

1. acetyl-CoA + 1-O-octadecyl-sn-glycero-3-phosphocholine => CoA + 1-O-octadecyl-2-acetyl-sn-glycero-3-phosphocholine (RHEA:37700)
2. 1-hexadecanoyl-sn-glycero-3-phosphocholine + acetyl-CoA => CoA + 1-hexadecanoyl-2-acetyl-sn-glycero-3-phosphocholine (RHEA:37704)
3. 1-octadecanoyl-sn-glycero-3-phosphocholine + acetyl-CoA => CoA + 1-octadecanoyl-2-acetyl-sn-glycero-3-phosphocholine (RHEA:37708)
4. acetyl-CoA + 1-O-(1Z-alkenyl)-sn-glycero-3-phosphocholine => CoA + 1-O-(1Z)-alkenyl-2-acetyl-sn-glycero-3-phosphocholine (RHEA:37712)
5. 1-O-hexadecyl-sn-glycero-3-phosphocholine + acetyl-CoA => CoA + 1-O-hexadecyl-2-acetyl-sn-glycero-3-phosphocholine (RHEA:37720)
6. 1-O-octadecyl-sn-glycero-3-phosphocholine + (5Z,8Z,11Z,14Z)-eicosatetraenoyl-CoA => 1-O-octadecyl-2-(5Z,8Z,11Z,14Z-eicosatetraenoyl)-sn-glycero-3-phosphocholine + CoA (RHEA:37748)